(GlcA)1 (GlcN)1 (S)3
KEGG glycan G09281

## Properties
  Mass: 595.5
  Composition: (GlcA)1 (GlcN)1 (S)3

## Cross-references
  CCSD
  :
  50689
